RHEA:49808: 1-butanol dehydrogenase (quinone)

Enzyme classification: EC 1.1.5.11, 1-butanol dehydrogenase (quinone)
Equation: butan-1-ol + a quinone = butanal + a quinol
Left side:
- butan-1-ol: CHEBI:28885; formula C4H10O, charge 0; SMILES CCCCO
- a quinone [1,4-benzoquinones]: CHEBI:132124; formula C6O2R4, charge 0; SMILES [1*]C1=C([2*])C(=O)C([3*])=C([4*])C1=O
Right side:
- butanal: CHEBI:15743; formula C4H8O, charge 0; SMILES CCCC=O
- a quinol [hydroquinones]: CHEBI:24646; formula C6H2O2R4, charge 0; SMILES [1*]c1c([2*])c(O)c([3*])c([4*])c1O
Reaction SMILES (left to right): CCCCO.[1*]C1=C([2*])C(=O)C([3*])=C([4*])C1=O>>[H]C(=O)CCC.[1*]C1=C(O)C([4*])=C([3*])C(O)=C1[2*]
Status: approved, chemically balanced.
Cross-references: MetaCyc RXN-17641

Enzymes curated in Swiss-Prot (1 proteins, 1 organisms):
- Thauera butanivorans (strain ATCC 43655 / DSM 2080 / JCM 20651 / CCUG 51053 / NBRC 103042 / IAM 12574 / Bu B1211) (Pseudomonas butanovora): boh, 1-butanol dehydrogenase (quinone) (Q9AGW3; experimental; PMID:12142403, PMID:11889098)

Literature: PMID:12142403, PMID:11889098
